Kinetic measurements of one enzymatic reaction
Homo sapiens: phosphoprotein phosphatase (EC 3.1.3.16).
  - forward direction; rate law Michaelis-Menten; pH 7.4, 30 °C; Km(O-Phospho-tau-protein) 1.32e-05 M, concentration(O-Phospho-tau-protein) 5e-07 to 4e-05 M
Rattus norvegicus: phosphoprotein phosphatase (EC 3.1.3.16).
  - forward direction; rate law Michaelis-Menten; recombinant; pH 7.4, 30 °C; concentration(Arachidonyl-CoA) 5e-06 M, concentration(O-Phospho-tau-protein) 5e-07 to 4e-05 M, Km(O-Phospho-tau-protein) 7.6e-06 M, kcat/Km(O-Phospho-tau-protein) 9.8e+04 M^-1 s^-1, concentration(unknown compound) 0.0001 mg/ml
Rattus norvegicus: phosphoprotein phosphatase (EC 3.1.3.16), Ppp5c (P53042), MAPT (P10636). Source: Dephosphorylation of tau by protein phosphatase 5: impairment in Alzheimers disease (PMID 15546861).
  - forward direction; tissue brain; activated by Arachidonyl-CoA; rate law Michaelis-Menten; pH 7.4, 30 °C; concentration(O-Phospho-tau-protein) 5e-07 to 4e-05 M, Km(O-Phospho-tau-protein) 1.21e-05 M

Reaction: H2O + O-Phospho-tau-protein <-> Phosphate + tau-Protein (SABIO-RK)